Inhibitor of vertebrate lysozyme (ivy, b0220, UniProt P0AD59)

Organism: Escherichia coli K-12 MG1655
General function: regulation of catalytic activity
Specific function: Strong inhibitor of lysozyme C.

Gene Ontology
Function: lysozyme inhibitor activity; periplasmic space; regulation of catalytic activity